Caption: Schematics of putative chromophore biosynthetic pathway. Dietary carotenoids and xanthophils are taken up in the midgut by NINAD and carried by circulation to extra retinal neurons and glia to be taken up there by SANTA MARIA. The dietary β-carotene, once taken up, is reported to be rapidly hydroxylated to form zeaxanthin by unknown mechanisms. In extraretinal neurons and glia, NINAB cleaves and isomerizes zeaxanthin to yield 11-cis (3R)-3-hydroxyretinal and all-trans (3R)-3-hydroxyretinal. Presumably, the chromophore is generated from both products. 11-cis (3R)-3-hydroxyretinal (right branch in ) is converted to its retinol form, 11-cis (3R)-3-hydroxyretinol by a still uncharacterized retinal dehydrogenase. In the mean time, 11-cis (3R)-3-hydroxyretinol may also be generated from all-trans (3R)-3-hydroxyretinal (left branch in ) by conversion to its retinol form and 11-cis isomer. PINTA preferentially binds the retinol form of the retinoids in pigment cells and this binding is required for the chromophore biogenesis, though its precise role is not yet clear. In the final step of chromophore synthesis, 11-cis (3R)-3-hydroxyretinol is converted to its 3S stereoisomer by NINAG to yield 11-cis (3S)-3-hydroxyretinol. This isomerization takes place about the chiral center at the C-3 position of the retinoid ring. C-3 is marked by the red dot and the highlighted OH residue. 11-cis (3R)-3-hydroxyretinol is converted to 11-cis (3R)-3-hydroxyretinal to bind opsin (NINAE) expressed in R1–6 photoreceptors by forming Schiff base linkage with the lysine residue. Inset depicts photo-interconversion of rhodopsin (Rh1) and metarhodopsin (M*).
Paper: PDA (Prolonged Depolarizing Afterpotential) - Defective Mutants: The Story of nina's and ina's—pinta and santa maria, Too. William L. Pak, et al. J Neurogenet. 2012 Jun;26(2):216-237. PMC3433705, F3
Pathway figure: Schematics of putative chromophore biosynthetic pathway
